Enzyme: iminosuccinate reductase
EC 1.4.1.29
Also called: bhcD (gene name)

[Reactions in KEGG]
L-Aspartate + NAD+ <=> Iminoaspartate + NADH + H+ (R07410)

[Orthologs]
iminosuccinate reductase (bhcD, K28178)
